# transcription factor SOX7/8/10/18 (SOX group E/F)
KEGG ortholog K09270
Symbol: SOX7S

Diseases
  Waardenburg syndrome (H00759)
  Hypotrichosis-lymphedema-telangiectasia syndrome (H02168)
  PCWH syndrome (H02356)

Functional classification
  KEGG Orthology (KO) > Brite Hierarchies > Protein families: genetic information processing > Transcription factors
  Transcription factors > Eukaryotic type > beta-Scaffold factors with minor groove contacts > HMG SOX

Genes in model organisms
  Homo sapiens (human): SOX8, SOX18, SOX10, SOX7
  Mus musculus (house mouse): Sox10, Sox18, Sox7, Sox8
  Drosophila melanogaster (fruit fly): Dmel_CG15552
  Rattus norvegicus (rat): Sox7, Sox10, Sox8, Sox18
  Danio rerio (zebrafish): sox8a, sox10, sox8b, sox7, sox18

References
  Bowles J et al. Phylogeny of the SOX family of developmental transcription factors based on sequence and structural indicators. Dev Biol 227:239-55 (2000) doi:10.1006/dbio.2000.9883
